# SLC2A1
Organism: Homo sapiens
Protein name: Solute carrier family 2, facilitated glucose transporter member 1

Ligands in cell-cell communication lists:
- Adenosine triphosphate: listed by MetaLinksDB; metabolite activation; score 987
- D-Galactose: listed by MEBOCOST; metabolite transporter
- D-Glucose: listed by MEBOCOST; metabolite transporter
- D-Mannose: listed by MEBOCOST; metabolite transporter
- Dehydroascorbic acid: listed by MEBOCOST; metabolite transporter
- Glucosamine: listed by MEBOCOST; metabolite transporter